Data on one enzyme class from the literature (BRENDA)
Reaction: S-adenosyl-L-methionine + adenine37 in tRNA1Val = S-adenosyl-L-homocysteine + N6-methyladenine37 in tRNA1Val
Natural substrates and products in Escherichia coli: S-adenosyl-L-methionine + adenine37 in tRNA1(Val) -> S-adenosyl-L-homocysteine + N6-methyladenine37 in tRNA1(Val) (modification of adenine37 in the anticodon loop. The methylation of m6A in tRNA1 Val by YfiC has little influence on the cell growth under standard conditions, the yfiC gene confers a growth advantage under conditions of osmotic and oxidative stress) [Golovina 2009]
Substrates and products in Escherichia coli: S-adenosyl-L-methionine + adenine37 in tRNA1(Val) -> S-adenosyl-L-homocysteine + N6-methyladenine37 in tRNA1(Val) (unmodified tRNA1(Val) with the anticodon cmo5UAC can be methylated by recombinant YfiC protein in vitro. YfiC methyltransferase can methylate tRNA1(Val), but none of other tRNAs tested (tRNA3(Arg), tRNA1(Glu), tRNA2(Val), tRNA5(Leu), tRNA5(Leu))) [Golovina 2009]
Function in Escherichia coli: malfunction (inactivation of yfiC gene abolishes m6A formation in tRNA1(Val), while expression of the yfiC gene from a plasmid restores the modification) [Golovina 2009]; physiological function (the methylation of m6A in tRNA1(Val) by YfiC has little influence on the cell growth under standard conditions, the yfiC gene confers a growth advantage under conditions of osmotic and oxidative stress) [Golovina 2009]
Cloning in Escherichia coli: expression in Escherichia coli [Golovina 2009]

Enzyme: EC 2.1.1.223: tRNA1Val (adenine37-N6)-methyltransferase.
Class: Transferases > Transferring one-carbon groups > Methyltransferases
Synonyms: YfiC
Protein in Escherichia coli: yfiC (P31825) [Golovina 2009]
Names used in Escherichia coli: YfiC [Golovina 2009]

References:
[Golovina 2009] Golovina, A.Y.; Sergiev, P.V.; Golovin, A.V.; Serebryakova, M.V.; Demina, I.; Govorun, V.M.; Dontsova, O.A. The yfiC gene of E. coli encodes an adenine-N6 methyltransferase that specifically modifies A37 of tRNA1Val(cmo5UAC) (2009), RNA, 15, 1134-1141.